Reaction class: N1a-N2a:*-*:O1b-O3a
KEGG reaction class RC03069 (atom-type changes at the reaction centre, the different atoms and the matched atoms)

Substrate-product pairs:
* Hydroxylamine / Nitric oxide
* Hydroxylamine / Nitroxyl

Reactions:
* Hydroxylamine + 3 Ferricytochrome c <=> Nitric oxide + 3 Ferrocytochrome c + 3 H+ (R10165)
* Hydroxylamine + 2 Ferricytochrome c <=> Nitroxyl + 2 Ferrocytochrome c + 2 H+ (R10913)
